Reaction: 2 PMF [side 1] + oxaloacetate [side 1] = 2 PMF [side 2] + oxaloacetate [side 2]
Mass and charge balanced. Transport between compartments.
Compounds:
- PMF (MNXM01; mnx:PMF), H, charge 1, SMILES [H+]
- oxaloacetate (MNXM46; chebi:16452), C4H2O5, charge -2, SMILES O=C([O-])CC(=O)C(=O)[O-]

The same reaction in each source database:
- BiGG: 2 H+ [cytosol] + Oxaloacetate [cytosol] = 2 H+ [periplasm] + Oxaloacetate [periplasm]

Names: Oxaloacetate transport via proton symport 2 H periplasm

Source identifiers: BiGG OAAt2_2pp
MetaNetX MNXR102101
